1-methylnaphthalene
Homo sapiens, Comparative Toxicogenomics Database, MeSH C025968

1-methylnaphthalene results in decreased activity of protein:
- CYP1A2 (PMID 15916432)

Interactions in context:
- [naphthalene co-treated with acenaphthene co-treated with 2-methylnaphthalene co-treated with 1-methylnaphthalene co-treated with Fluorine co-treated with phenanthrene] results in increased expression of CYP1A1 mRNA (PMID 38673911)
- [naphthalene co-treated with acenaphthene co-treated with 2-methylnaphthalene co-treated with 1-methylnaphthalene co-treated with Fluorine co-treated with phenanthrene] results in increased expression of CYP1B1 mRNA (PMID 38673911)
- [naphthalene co-treated with acenaphthene co-treated with 2-methylnaphthalene co-treated with 1-methylnaphthalene co-treated with Fluorine co-treated with phenanthrene] results in decreased expression of GSTA mRNA (PMID 38673911)
